Trbv13-2 (MGI:MGI:98608)
Organism: Mus musculus
Type: Gene Ontology causal activity model

Annotated activities:
- Trbv13-2 acts causally upstream of or within cytokine-mediated signaling pathway (occurs in thymocyte) [direct assay: PMID 18958875]